increased，Vascular endothelial dysfunction leads to Angiogenesis dysfunction
Key event relationship 3031, AOP-Wiki
Upstream event: increased，Vascular endothelial dysfunction
Downstream event: Angiogenesis dysfunction

Part of:
- Nrf2 inhibition leading to vascular disrupting effects via inflammation pathway (AOP 507)
- Nrf2 inhibition leading to vascular disrupting effects through activating HIF1α, Semaphorin 6A, and Dll4-Notch pathway (AOP 508)
- Nrf2 inhibition leading to vascular disrupting effects through activating apoptosis signal pathway and mitochondrial dysfunction (AOP 509)
- Demethylation of PPAR promotor leading to vascular disrupting effects (AOP 510)
- The AOP framework on ROS-mediated oxidative stress induced vascular disrupting effects (AOP 511)